Candidate Homo sapiens genes, from OCR of the figure and alias matching: MAPK8, AKT3, AKT2, MAPK11, AKT1, MAPK3, PIK3R3, PIK3CA, MAPK13, MAPK9, MAPK10, MAPK1, ESR1, PIK3CG, PIK3R5, PIK3CB, PIK3CD, PIK3R6, PIK3R4, MAPK12, MAPK14, FASN

Caption: FASN-regulated ERα signaling in breast cancer cells: a working model. Scheme showing a hypothetical model for FASN inhibition-induced regulation of E2/ERα signaling in breast cancer. MAPK/ERK and PI3K/AKT non-genomic cross-talk with E2-activated ERα signaling mediates a variety of cellular responses including proliferation, survival, cell cycle arrest and apoptosis. Although activation of the MAPK pathway is generally associated with increased cell proliferation, an increasing number of studies have shown that prolonged MAPK/ERK activation can induce the expression of CDKIs, such as p21WAF1/CIP1 and p27Kip1, leading to growth inhibition. Phosphorylation of ERα by kinases such as ERK1/2 significantly enhances the transcriptional activity of ERα, a known transcriptional activator of p21WAF1/CIP1 and p27Kip1. The ability of C75-induced FASN inhibition to activate non-genomic ERα/MAPK cross-talk might therefore synergistically activate ERα-regulated tumor suppressive responses to block E2-promoted cell proliferation (1). C75-induced FASN inhibition simultaneously leads to the suppression of AKT activity, another non-genomic cross-talk mechanism with ERα, underlying the E2-stimulated anchorage-independent growth of breast cancer cells (2), meanwhile, C75-induced FASN blockade also causes ERα knockdown likely via degradation through the ubiquitination-proteasome pathway and/or inhibition of ERα gene expression (3).
Paper: Fatty acid synthase regulates estrogen receptor-α signaling in breast cancer cells. J A Menendez, et al. Oncogenesis. 2017 Feb;6(2):e299. PMC5337623, Figure 7
Pathway figure: FASN-regulated ERA signaling in breast cancer cells: a working model
